slc39a7 (ZFIN:ZDB-GENE-991110-20)
GO-CAM causal activity model. Organism: Danio rerio.

Annotated activities:
- slc39a7 acts causally upstream of or within intracellular zinc ion homeostasis [PMID 22912764]
- slc39a7 acts causally upstream of or within zinc ion transport [PMID 16500426]
- slc39a7 has zinc ion transmembrane transporter activity [PMID 16500426]